MNXR195242: lipid-phosphate phosphatase

Reaction: 1-Octadecyllysophosphatidic cid + H2O = 2 H(+) + batilol + phosphate
Mass and charge balanced.
Compounds:
- 1-Octadecyllysophosphatidic cid (MNXM1107642; sabiorkM:32310), C21H45O6P, charge 0, SMILES CCCCCCCCCCCCCCCCCCOCC(O)COP(=O)(O)O
- H2O (WATER; mnx:WATER), H2O, charge 0, SMILES [H]O[H]
- H(+) (MNXM1; mnx:PROTON), H, charge 1, SMILES [H+]
- batilol (MNXM736042; chebi:34117), C21H44O3, charge 0, SMILES CCCCCCCCCCCCCCCCCCOCC(O)CO
- phosphate (MNXM9; chebi:43474), HO4P, charge -2, SMILES [H]OP(=O)([O-])[O-]
EC numbers: 3.1.3.76 (lipid-phosphate phosphatase)

The same reaction in each source database:
- SABIO-RK 15871: H2O + 1-Octadecyllysophosphatidic cid = Phosphate + 1-O-Octadecyl-sn-glycerol
